2-(all-trans-polyprenyl)phenol 6-hydroxylase (prephenate)
Rhea reaction RHEA:81687

Enzyme classification: EC 1.97.1.15, 2-(all-trans-polyprenyl)phenol 6-hydroxylase (prephenate)
Equation: a 5-methoxy-2-methyl-3-(all-trans-polyprenyl)benzene-1,4-diol + prephenate + A + H(+) = a 3-demethylubiquinol + 3-phenylpyruvate + AH2 + CO2
Left side:
- a 5-methoxy-2-methyl-3-(all-trans-polyprenyl)benzene-1,4-diol: POLYMER:10859; formula C8H10O3(C5H8)n, charge (0)(0)n; polymer of CHEBI:84167
- prephenate [(1s,4s)-prephenate(2−)]: CHEBI:29934; formula C10H8O6, charge -2; SMILES O=C([O-])C(=O)C[C@]1(C(=O)[O-])C=C[C@@H](O)C=C1
- A [hydrogen acceptor]: CHEBI:13193; formula R, charge 0; SMILES *
- H(+) [hydron]: CHEBI:15378; formula H, charge 1; SMILES [H+]
Right side:
- a 3-demethylubiquinol: POLYMER:10914; formula C8H10O4(C5H8)n, charge (0)(0)n; polymer of CHEBI:84422
- 3-phenylpyruvate [keto-phenylpyruvate]: CHEBI:18005; formula C9H7O3, charge -1; SMILES O=C([O-])C(=O)Cc1ccccc1
- AH2 [hydrogen donor]: CHEBI:17499; formula H2R, charge 0; SMILES [H]*[H]
- CO2 [carbon dioxide]: CHEBI:16526; formula CO2, charge 0; SMILES O=C=O
Status: approved, chemically balanced.
Cross-references: EcoCyc RXN-24920; MetaCyc RXN-24920
General form of 1 reaction(s):
- 5-methoxy-2-methyl-3-(all-trans-octaprenyl)benzene-1,4-diol + prephenate + A + H(+) = 3-demethylubiquinol-8 + 3-phenylpyruvate + AH2 + CO2 (RHEA:81691)

Enzymes curated in Swiss-Prot (2 proteins, 1 organisms):
- Escherichia coli (strain K12): ubiV, Ubiquinone biosynthesis hydroxylase UbiV (P45475; physiological direction left-to-right; experimental; PMID:38507448); ubiU, Ubiquinone biosynthesis hydroxylase UbiU (P45527; physiological direction left-to-right; experimental; PMID:38507448)

Literature: PMID:38507448, PMID:31289180
